MRRF: pathway-derived functional interactions
Reactome functional interaction network. Organism: Homo sapiens.

- MRRF is functionally linked, without direction, to [same complex, shared input] AURKAIP1, CHCHD1, DAP3, ERAL1, GADD45GIP1, GFM2, KGD4, MRPL1, MRPL10, MRPL11, MRPL12, MRPL13, MRPL14, MRPL15, MRPL16, MRPL17, MRPL18, MRPL19, MRPL2, MRPL20, MRPL21, MRPL22, MRPL23, MRPL24, MRPL27, MRPL28, MRPL3, MRPL30, MRPL32, MRPL33, MRPL34, MRPL35, MRPL36, MRPL37, MRPL38, MRPL39, MRPL4, MRPL40, MRPL41, MRPL42, MRPL43, MRPL44, MRPL45, MRPL46, MRPL47, MRPL48, MRPL49, MRPL50, MRPL51, MRPL52, MRPL53, MRPL54, MRPL55, MRPL57, MRPL58, MRPL9, MRPS10, MRPS11, MRPS12, MRPS14, MRPS15, MRPS16, MRPS17, MRPS18A, MRPS18B, MRPS18C, MRPS2, MRPS21, MRPS22, MRPS23, MRPS24, MRPS25, MRPS26, MRPS27, MRPS28, MRPS30, MRPS31, MRPS33, MRPS34, MRPS35, MRPS5, MRPS6, MRPS7, MRPS9, OXA1L, PTCD3.